L-glutamate biosynthesis
Source: HumanCyc, through Pathway Commons. Organism: Homo sapiens.
Genes (2): GLUD1, GLUD2
Small molecules (4): 2-oxoglutarate(2-); GTP(4-); L-glutamate(1-); ammonium
These relations were computed from reaction records, so a cited paper may support only one of the underlying steps.

Relations between its molecules:
GTP(4-) affects GLUD1 [PMID 753382, 11903050].
Each of 2-oxoglutarate(2-), ammonium is consumed under control of GLUD1 [PMID 429360, 753382, 11903050, 12054821]; GLUD2 [PMID 429360, 3368458, 8207021, 11903050, 12054821, 12324473].
2-oxoglutarate(2-) is used to produce L-glutamate(1-) [PMID 429360, 454616, 754189, 1737786, 1931970, 1973834 and 49 more].
ammonium is used to produce L-glutamate(1-) [PMID 429360, 3368458, 11903050, 12054821, 12324473].
L-glutamate(1-) is used to produce 2-oxoglutarate(2-) [PMID 429360, 454616, 754189, 1737786, 1931970, 1973834 and 43 more]; ammonium [PMID 429360, 3368458, 11903050, 12054821, 12324473].
GLUD1 controls production of L-glutamate(1-) [PMID 429360, 753382, 11903050, 12054821].
GLUD2 controls production of L-glutamate(1-) [PMID 429360, 3368458, 8207021, 11903050, 12054821, 12324473].
2-oxoglutarate(2-) reacts with ammonium [PMID 429360, 3368458, 11903050, 12054821, 12324473].